Text mining of the figure suggests these Homo sapiens genes: NLRP3, FADD, MLKL
Text mining of the figure suggests these Mus musculus genes: Nlrp3, Fadd, Mlkl

Caption: Modes of cell death. Activation of apoptotic, necroptotic, or pyroptotic signaling pathways leads to cell death. Left panel: Upon binding of a death ligand, the intracellular domain of a death receptor recruits adaptor proteins such as Fas-associated protein with death domain (FADD) and pro-caspase 8 to form a signaling platform termed the death-inducing signaling complex (DISC). Caspase 8 undergoes proteolytic autoactivation, resulting in direct or indirect (via mitochondria) activation of caspases 3, 6, and 7, which execute the final step of cell death. Various stimuli, including endoplasmic reticulum stress, trigger apoptosis via the intrinsic pathway, where mitochondrial permeabilization is a central event. Release of proapoptotic factors from mitochondria into the cytosol activates caspase 3, 6, and 7 and cell death by apoptosis. Middle panel: Necroptosis is initiated by death receptors in cells where caspase 8 function is inhibited. Under these conditions, death receptor activation promotes formation of a necrosome, a signaling complex comprising FADD, receptor-interacting protein kinase 1 (RIP1), and RIP3. This complex induces cell death via mixed lineage kinase domain-like protein (MLKL), and probably other mediators. Right panel: Pyroptosis is a cell death mode resulting from activation of inflammasomes, including NLRP3 inflammasome. Upon activation, the intracellular receptor NLR family, pyrin domain containing 3 (NLRP3) recruits apoptosis-associated speck-like protein containing a CARD (ASC) and pro-caspase 1. Cleavage-activated caspase 1 then induces cell death.
Paper: Death Receptor-Mediated Cell Death and Proinflammatory Signaling in Nonalcoholic Steatohepatitis. Petra Hirsova, et al. Cell Mol Gastroenterol Hepatol. 2015 Jan;1(1):17-27. PMC4340657, F1
Pathway figure: Modes of cell death
